Network: Membrane-associated periodic skeleton (MPS)
KEGG network element N01848, Homo sapiens
Type: Reference

## Definition
Actin_ring == ADD1/2/3+TMOD1/2/3 == SPTAN1+SPTBN1/4/5 == ANK3 == (NFASC,SCN8A,KCNQ2/3)

## Steps
Step 1: Actin_ring (ACTB, ACTG1) forms a complex with ADD1/2/3+TMOD1/2/3 (ADD1, ADD2, ADD3+(TMOD1, TMOD2, TMOD3)).
Step 2: ADD1/2/3+TMOD1/2/3 forms a complex with SPTAN1+SPTBN1/4/5 (SPTAN1+SPTBN1, SPTBN4, SPTBN5).
Step 3: SPTAN1+SPTBN1/4/5 forms a complex with ANK3.
Step 4: ANK3 forms a complex with (NFASC,SCN8A,KCNQ2/3) (NFASC, SCN8A, KCNQ2, KCNQ3).

## Genes
  ACTB; actin beta (GeneID 60)
  ACTG1; actin gamma 1 (GeneID 71)
  ADD1; adducin 1 (GeneID 118)
  ADD2; adducin 2 (GeneID 119)
  ADD3; adducin 3 (GeneID 120)
  TMOD1; tropomodulin 1 (GeneID 7111)
  TMOD2; tropomodulin 2 (GeneID 29767)
  TMOD3; tropomodulin 3 (GeneID 29766)
  SPTAN1; spectrin alpha, non-erythrocytic 1 (GeneID 6709)
  SPTBN1; spectrin beta, non-erythrocytic 1 (GeneID 6711)
  SPTBN4; spectrin beta, non-erythrocytic 4 (GeneID 57731)
  SPTBN5; spectrin beta, non-erythrocytic 5 (GeneID 51332)
  ANK3; ankyrin 3 (GeneID 288)
  NFASC; neurofascin (GeneID 23114)
  SCN8A; sodium voltage-gated channel alpha subunit 8 (GeneID 6334)
  KCNQ2; potassium voltage-gated channel subfamily Q member 2 (GeneID 3785)
  KCNQ3; potassium voltage-gated channel subfamily Q member 3 (GeneID 3786)

## Network maps
  Cytoskeleton in neurons (nt06541)

## References
  Lorenzo DN et al. Spectrins: molecular organizers and targets of neurological disorders. Nat Rev Neurosci 24:195-212 (2023) doi:10.1038/s41583-022-00674-6
  Costa AR and Sousa MM. The role of the membrane-associated periodic skeleton in axons. Cell Mol Life Sci 78:5371-5379 (2021) doi:10.1007/s00018-021-03867-x
  Leterrier C. The Axon Initial Segment: An Updated Viewpoint. J Neurosci 38:2135-2145 (2018) doi:10.1523/JNEUROSCI.1922-17.2018
  Mikhaylova M et al. Actomyosin Contractility in the Generation and Plasticity of Axons and Dendritic Spines. Cells 9:cells9092006 (2020) doi:10.3390/cells9092006
